Glyoxylate and dicarboxylate metabolism in Acinetobacter baumannii AYE
Subsystem of iCN718, a genome-scale metabolic model of Acinetobacter baumannii AYE. It holds 9 reactions and 10 genes.

1. Glycolaldehyde dehydrogenase, EC 1.2.1.21
   Glycolaldehyde + H2O + NAD+ => Glycolate C2H3O3 + 2 H+ + NADH  (cytosol)

2. Isocitrate lyase, EC 4.1.3.1
   Isocitrate <=> Glyoxylate + Succinate  (cytosol)
   Genes: ABAYE_RS13900

3. Malate synthase, EC 2.3.3.9
   Acetyl-CoA + Glyoxylate + H2O => CoA + H+ + L-Malate  (cytosol)
   Genes: ABAYE_RS10490

4. Formate dehydrogenase, EC 1.2.1.2
   Formate + NAD+ => CO2 + NADH  (cytosol)
   Genes: ABAYE_RS04780

5. Phosphoglycolate phosphatase, EC 3.1.3.18
   2-Phosphoglycolate + H2O => Glycolate C2H3O3 + Phosphate  (cytosol)
   Genes: ABAYE_RS00960 or ABAYE_RS14895 or ABAYE_RS16760 or ABAYE_RS17405 or ABAYE_RS19015

6. Tartronate semialdehyde reductase, EC 1.1.1.60
   2-Hydroxy-3-oxopropanoate + H+ + NADH <=> (R)-Glycerate + NAD+  (cytosol)
   Genes: ABAYE_RS09240

7. Tartronate semialdehyde reductase (NADP)
   2-Hydroxy-3-oxopropanoate + H+ + NADPH <=> (R)-Glycerate + NADP+  (cytosol)
   Genes: ABAYE_RS09240

8. Tartrate dehydrogenase, EC 1.1.1.93
   NAD+ + L-tartrate <=> H+ + NADH + Oxaloglycolate C4H2O6  (cytosol)
   Genes: ABAYE_RS14760

9. Tartrate dehydrogenase, EC 1.1.1.93
   NAD+ + Meso Tartaric acid C4H4O6 <=> H+ + NADH + Oxaloglycolate C4H2O6  (cytosol)
   Genes: ABAYE_RS14760

Genes: ABAYE_RS10490, ABAYE_RS13900, ABAYE_RS04780, ABAYE_RS00960, ABAYE_RS14895, ABAYE_RS16760, ABAYE_RS17405, ABAYE_RS19015, ABAYE_RS09240, ABAYE_RS14760